MNXR102772: Phosphatidylinositol 4-phosphate 5-kinase (C16:0,C18:2)

Reaction: 1-Phosphatidyl-1D-myo-inositol 4-phosphate (homo sapiens, C16:0, C18:2) + ATP = Phosphatidylinositol 4,5-bisphosphate (homo sapiens, C16:0, C18:2) + ADP
Not balanced or not checked.

The same reaction in each source database:
- BiGG PI4P5K_16_0_18_4 (Phosphatidylinositol 4-phosphate 5-kinase (C16:0,C18:2)): ADP C10H12N5O10P2 + H+ + Phosphatidylinositol 4,5-bisphosphate (homo sapiens, C16:0, C18:2) = ATP C10H12N5O13P3 + 1-Phosphatidyl-1D-myo-inositol 4-phosphate (homo sapiens, C16:0, C18:2)
